EXT1: pathway-derived functional interactions
Reactome functional interaction network. Organism: Homo sapiens.

EXT1 acts on [catalysis] AGRN, GPC1, GPC2, GPC3, GPC4, GPC5, GPC6, HSPG2, SDC1, SDC2, SDC3, SDC4.
EXT1 is functionally linked, without direction, to [same complex] EXT2.